Reaction: tetradecanoyl-CoA (MNXM1104283) + 2 a reduced b-type cytochrome (MNXM726611) + O2 (MNXM735438) = cis-tetradec-11-enoyl-CoA (MNXM2355) + 2 an oxidized b-type cytochrome (MNXM726594) + 2 H2O (WATER)
Not balanced or not checked.

The same reaction in each source database:
- MetaCyc: myristoyl-CoA + 2 a ferrocytochrome b5 + dioxygen + 2 H+ => (11Z)-tetradecenoyl-CoA + 2 a ferricytochrome b5 + 2 H2O

Names: acyl-CoA 11-(Z)-desaturase
EC numbers: 1.14.19.5 (acyl-CoA 11-(Z)-desaturase)
Source identifiers: MetaCyc 1.14.99.32-RXN
MetaNetX MNXR114945
